Organism: Homo sapiens
Source: DisGeNet, disease

Members (2):
- CNNM2, EGF

Category: Familial primary hypomagnesemia with normocalciuria and normocalcemia